Type: protein family
Organism: Homo sapiens

Targets:
1. [this protein family] up-regulates the activity of RTKs (protein family) by binding. PMID 17306385

Regulator: GF
Identifier: SIGNOR-PF39
Members: EREG, ANGPT2, FGF10, FGF16, VEGFD, EFNA2, FGF17, FGF18, FGF19, PDGFB, EGF, TGFA, NGF, INS, IGF2, PDGFA, IGF1, FGF1, FGF4, FGF2, CSF1, FGF6, FGF3, FGF5, HGF, AREG, VEGFA, NTF3, EFNA1, KITLG, FGF7, BDNF, FGF9, NTF4, PGF, VEGFB, VEGFC, FLT3LG, EFNA3, EFNA4, EFNA5, FGF8, ANGPT1, PDGFD, FGF23, FGF22, FGF20, PDGFC, FGF21, ANGPT4